MNXR165944: dolichyl-xylosyl-phosphate--protein xylosyltransferase

Reaction: 3-O-(beta-D-xylosyl)-L-seryl-[protein] + a di-trans,poly-cis-dolichyl phosphate = L-seryl-[protein] + a di-trans,poly-cis-dolichyl D-xylosyl phosphate 
Not balanced or not checked.
EC numbers: 2.4.2.33 (dolichyl-xylosyl-phosphate--protein xylosyltransferase)

The same reaction in each source database:
- Rhea 18361: a di-trans,poly-cis-dolichyl D-xylosyl phosphate + L-seryl-[protein] = 3-O-(beta-D-xylosyl)-L-seryl-[protein] + a di-trans,poly-cis-dolichyl phosphate + H(+)
